Compound: Cyclopropanecarboxyl-CoA
KEGG compound C16268

Properties
Formula: C25H40N7O17P3S
Exact mass: 835.1414
Mol weight: 835.61

Reactions
Cyclopropanecarboxylate + CoA + ATP <=> Cyclopropanecarboxyl-CoA + ADP + Orthophosphate (R07828, EC 6.2.1.-)
Cyclopropanecarboxyl-CoA <=> Crotonoyl-CoA (R07829, EC 5.5.1.-)

Pathways
Aminobenzoate degradation (map00627)
Microbial metabolism in diverse environments (map01120)

Cross-references
CAS: 52530-01-5
PubChem: 47205576
ChEBI: 80410
NIKKAJI: J2.799.289G
